Enzyme: xanthan ketal pyruvate transferase
EC 2.5.1.95
Class: Transferases > Transferring alkyl or aryl groups, other than methyl groups > Transferring alkyl or aryl groups, other than methyl groups (only sub-subclass identified to date)
Systematic name: phosphoenolpyruvate:D-Man-beta-(1->4)-GlcA-beta-(1->2)-D-Man-alpha-(1->3)-D-Glc-beta-(1->4)-D-Glc-alpha-1-diphospho-ditrans,octacis-undecaprenol 4,6-O-(1-carboxyethan-1,1-diyl)transferase
Also called: KPT

Reaction:
- phosphoenolpyruvate + D-Man-beta-(1->4)-D-GlcA-beta-(1->2)-D-Man-alpha-(1->3)-D-Glc-beta-(1->4)-D-Glc-alpha-1-diphospho-ditrans,octacis-undecaprenol = 4,6-CH3(COO-)C-D-Man-beta-(1->4)-D-GlcA-beta-(1->2)-D-Man-alpha-(1->3)-D-Glc-beta-(1->4)-D-Glc-alpha-1-diphospho-ditrans,octacis-undecaprenol + phosphate

Reactions in KEGG:
- Phosphoenolpyruvate + D-Man-beta-(1->4)-GlcA-beta-(1->2)-D-Man-alpha-(1->3)-D-Glc-beta-(1->4)-D-Glc-alpha-1-diphospho-ditrans,octacis-undecaprenol <=> 4,6-CH3(COO-)C-D-Man-beta-(1->4)-D-GlcA-beta-(1->2)-D-Man-alpha-(1->3)-D-Glc-beta-(1->4)-D-Glc-alpha-1-diphospho-ditrans,octacis-undecaprenol + Orthophosphate (R09760)

Substrates:
- phosphoenolpyruvate; D-Man-beta-(1->4)-D-GlcA-beta-(1->2)-D-Man-alpha-(1->3)-D-Glc-beta-(1->4)-D-Glc-alpha-1-diphospho-ditrans,octacis-undecaprenol

Products:
- 4,6-CH3(COO-)C-D-Man-beta-(1->4)-D-GlcA-beta-(1->2)-D-Man-alpha-(1->3)-D-Glc-beta-(1->4)-D-Glc-alpha-1-diphospho-ditrans,octacis-undecaprenol; phosphate

Comment:
- Involved in the biosynthesis of the polysaccharide xanthan. 30-40% of the terminal mannose residues of xanthan have a 4,6-O-(1-carboxyethan-1,1-diyl) ketal group. It also acts on the 6-O-acetyl derivative of the inner mannose unit.

History:
- EC 2.5.1.95 created 2011, modified 2012

References:
- Marzocca MP et al. Location and cloning of the ketal pyruvate transferase gene of Xanthomonas campestris. J Bacteriol 173:7519-24 (1991) PMID:1657892
